Reaction: AH2 + phenylglyoxylate = A + (S)-mandelate
Not balanced or not checked.
Compounds:
- AH2 (MNXM1102421; seedM:cpd11610)
- phenylglyoxylate (MNXM764; chebi:36656), C8H5O3, charge -1, SMILES O=C([O-])C(=O)C1=CC=CC=C1
- A (MNXM35; chebi:13193), H4*, charge 0, SMILES [H][*]([H])([H])[H]
- (S)-mandelate (MNXM726677; chebi:17756), C8H7O3, charge -1, SMILES O=C([O-])[C@@H](O)C1=CC=CC=C1

The same reaction in each source database:
- ModelSEED: (S)-Mandelate + A = Benzoylformate + AH2

Names: (S)-2-hydroxy-2-phenylacetate:acceptor 2-oxidoreductase; R03793; (S)-mandelate dehydrogenase
EC numbers: 1.1.99.31 ((S)-mandelate dehydrogenase)
Source identifiers: ModelSEED rxn06486
MetaNetX MNXR189395
